EC 3.1.3.75: phosphoethanolamine/phosphocholine phosphatase

Other names: 3X11A; PHOSPHO1
Class: Hydrolases (EC 3.-.-.-) > Acting on ester bonds (EC 3.1.-.-) > Phosphoric monoester hydrolases (EC 3.1.3.-)
Reaction catalysed:
- phosphoethanolamine + H2O = ethanolamine + phosphate
- phosphocholine + H2O = choline + phosphate
Rhea reactions: phosphocholine + H2O = choline + phosphate (RHEA:10492); phosphoethanolamine + H2O = ethanolamine + phosphate (RHEA:16089)
Comments:
- The enzyme is highly specific for phosphoethanolamine and phosphocholine.
Cofactors recorded on its proteins: Mg(2+) (11), Zn(2+) (6), Ca(2+) (6)

Swiss-Prot proteins (11 in 8 organisms):
- Bos taurus (Bovine): ALPL (P09487)
- Danio rerio (Zebrafish) (Brachydanio rerio): phospho1 (Q6DBV4)
- Felis catus (Cat) (Felis silvestris catus): ALPL (Q29486)
- Gallus gallus (Chicken): PHOSPHO1 (O73884), ALPL (Q92058)
- Homo sapiens (Human): PHOSPHO1 (Q8TCT1), ALPL (P05186)
- Mus musculus (Mouse): Phospho1 (Q8R2H9), Alpl (P09242)
- Pseudomonas aeruginosa (strain ATCC 15692 / DSM 22644 / CIP 104116 / JCM 14847 / LMG 12228 / 1C / PRS 101 / PAO1): pchP (Q9HTR2)
- Rattus norvegicus (Rat): Alpl (P08289)
